Caption: Model of interactions between epigenetic agents in gene re-expression and tumor cell death. Tumor suppressor genes are silenced in transformed cells by multiple mechanisms, including aberrant methylation at promoter regions, mutations in nucleosome remodeling complex proteins, and diverse histone modifications, including acetylation, methylation, phosphorylation, SUMOylation, and glycosylation, among others. Inhibitors of DNMT such as 5-azacytine and 5-aza-2’-deoxycytidine reverse gene methylation and promote re-expression. Analogously, HDAC inhibitors lead to histone acetylation, resulting in a more open chromatin structure, and enhanced gene expression. They can also block the actions of co-repressor complexes. Oligoamine analog inhibitors of histone demethylases i.e., LSD1 induce positive methylation marks on H3K4, accompanied by re-expression of Wnt pathway antagonist genes (SRFPs). Combined exposure of tumor cells with two agents that act at different levels of the epigenome (e.g., HDACIs and hypomethylating agents or hypomethylating agents and histone methyltransferase inhibitors) may be particularly effective in counteracting gene silencing and triggering transformed cell death. Abbreviations: DNMT: DNA methyltransferase; DNMTI (DNA methyltransferase inhibitor); 5-AC: 5-azacytidine; DAC: 5-aza 2’-deoxyazacytine; HDM: histone demethylase; HDMI: histone demethylase inhibitor; HMT: histone methyltransferase; HMTI: histone methyltransferase inhibitor; LSD1: flavin-dependent amine oxidase histone demethylase; SFRPs: secreted frizzled-related proteins; SWI/SNF complex: mating-type switching/sucrose non-fermenting complex.
Paper: Targeting Histone Demethylases in Cancer Therapy. Steven Grant. Clin Cancer Res. 2009 Dec 1;15(23):7111-7113. PMC2803074, Figure 1
Pathway figure: Model of interactions between epigenetic agents in gene re-expression and tumor cell death
